Organism: Homo sapiens
Source: CellChatDB v2

Ligand -> receptor pairs (+ joins subunits):
1. LRFN4 -> PTPRD (cell-cell contact; PMID 29674953, 23916315)
2. LRFN4 -> PTPRF (cell-cell contact; PMID 29674953, 23916315)
3. LRFN4 -> PTPRS (cell-cell contact; PMID 29674953, 23916315)
4. LRFN5 -> PTPRD (cell-cell contact; PMID 29674953, 23916315)
5. LRFN5 -> PTPRF (cell-cell contact; PMID 29674953, 23916315)
6. LRFN5 -> PTPRS (cell-cell contact; PMID 29674953, 23916315)
7. LRRC4B -> PTPRD (cell-cell contact; PMID 29674953, 23916315)
8. LRRC4B -> PTPRS (cell-cell contact; PMID 29674953, 23916315)
9. LRRC4C -> PTPRF (cell-cell contact; PMID 29674953, 23916315)
10. PTPRS -> LRRTM4 (cell-cell contact; PMID 31995730)
11. PTPRS -> NTRK3 (secreted signaling; PMID 21262467, 25385546)

Ligand-side genes: LRFN4 (Leucine-rich repeat and fibronectin type-III domain-containing protein 4); LRFN5 (Leucine-rich repeat and fibronectin type-III domain-containing protein 5); LRRC4B (Leucine-rich repeat-containing protein 4B); LRRC4C (Leucine-rich repeat-containing protein 4C); PTPRS (Receptor-type tyrosine-protein phosphatase S)
Receptor genes: LRRTM4 (Leucine-rich repeat transmembrane neuronal protein 4); NTRK3 (NT-3 growth factor receptor); PTPRD (Receptor-type tyrosine-protein phosphatase delta); PTPRF (Receptor-type tyrosine-protein phosphatase F); PTPRS (Receptor-type tyrosine-protein phosphatase S)

Signalling family: PTPR signalling